sulfite oxidation III (MetaCyc pathway; reactions matched in BKMS-react)

- sulfate adenylyltransferase (EC 2.7.7.4) [Homo sapiens PAPSS1, PAPSS2; Mus musculus Papss1, Papss2; Saccharomyces cerevisiae S288C MET3; Escherichia coli K-12 cysD, cysN; Arabidopsis thaliana APS1, APS2, APS3, APS4; Bacillus subtilis subsp. subtilis str. 168 sat, yitA]: ATP + sulfate = diphosphate + adenylyl sulfate
   note: natural substrates
   ids: KEGG R00529; MetaCyc SULFATE-ADENYLYLTRANS-RXN; SABIO-RK 947; BRENDA BR47884
- no enzyme assigned: reduced AprM electron-transfer protein + menaquinone = oxidized AprM electron-transfer protein + menaquinol
   note: natural substrates, generic, protein
   ids: MetaCyc RXN-23217
- adenylyl-sulfate reductase (EC 1.8.99.2): sulfite + AMP + oxidized AprM electron-transfer protein + H+ = adenosine 5'-phosphosulfate + reduced AprM electron-transfer protein
   note: natural substrates, generic, protein
   ids: MetaCyc RXN-23218
Gene names in square brackets are Swiss-Prot proteins with that EC number.